Reaction: benzylpenicilloate(1-) (MNXM114402) + H2O (WATER) = 6-Aminopenicilloic acid (MNXM166620) + phenyl acetate (MNXM737266)
Not balanced or not checked.
Compounds:
- benzylpenicilloate(1-) (MNXM114402; chebi:61220), C16H19N2O5S, charge -1, SMILES CC1(C)S[C@H]([C@H](NC(=O)CC2=CC=CC=C2)C(=O)[O-])[NH2+][C@H]1C(=O)[O-]
- H2O (WATER; mnx:WATER), H2O, charge 0, SMILES [H]O[H]
- 6-Aminopenicilloic acid (MNXM166620; sabiorkM:24834)
- phenyl acetate (MNXM737266; chebi:8082), C8H8O2, charge 0, SMILES CC(=O)OC1=CC=CC=C1

The same reaction in each source database:
- SABIO-RK: H2O + Benzylpenicilloic acid = 2-Phenyl acetate + 6-Aminopenicilloic acid

Names: penicillin amidase
EC numbers: 3.5.1.11 (penicillin amidase)
Source identifiers: SABIO-RK 10034
MetaNetX MNXR144295
